Organism: Saccharomyces cerevisiae S288C
Source: YeastCyc 27.5

Reactions in order:
1. 10-cis-heptadecenoyl-CoA + 2 coenzyme A + 2 NAD+ + 2 H2O + 2 oxygen => 6-cis-tridecenoyl-CoA + 2 acetyl-CoA + 2 NADH + 2 hydrogen peroxide + 2 H+
   no enzyme is linked to this step in the database
2. 6-cis-tridecenoyl-CoA + oxygen => 2-trans,6-cis-tridecadienoyl-CoA + hydrogen peroxide (EC 1.3.3.6)
   enzyme: fatty-acyl coenzyme A oxidase, encoded by POX1 (YGL205W); evidence: experimental, PMID 2189786, 11431484, 3332968, 8662598, 8670793, 8993556
3. 2-trans,6-cis-tridecadienoyl-CoA + H2O => (3R)-hydroxy, 6-cis-tridecenoyl-CoA (EC 4.2.1.119)
   enzyme: trans--2-enoyl-CoA hydratase 2, encoded by FOX2 (YKR009C); evidence: experimental, PMID 1551874, 10497229, 16574148
4. (3R)-hydroxy, 6-cis-tridecenoyl-CoA + NAD+ => 6-cis, 3-oxo-tridecenoyl-CoA + NADH + H+ (EC 1.1.1)
   enzyme: 3-hydroxyacyl-CoA dehydrogenase, encoded by FOX2 (YKR009C); evidence: experimental, PMID 1551874, 10497229, 16574148
5. 6-cis, 3-oxo-tridecenoyl-CoA + coenzyme A => 4-cis-undecenoyl-CoA + acetyl-CoA (EC 2.3.1.16)
   enzyme: 3-ketoacyl-CoA thiolase, encoded by POT1 (YIL160C); evidence: experimental, PMID 7754706, 1715273, 19470242, 9402066, 7812714
6. 4-cis-undecenoyl-CoA + oxygen => 2-trans, 4-cis-undecadienoyl-CoA + hydrogen peroxide (EC 1.3.3.6)
   enzyme: fatty acyl-CoA oxidase, encoded by POX1 (YGL205W); evidence: experimental, PMID 8993556, 2189786, 11431484, 3332968, 8662598, 8670793
7. 2-trans, 4-cis-undecadienoyl-CoA + NADPH + H+ => (3E)-undec-3-enoyl-CoA + NADP+ (EC 1.3.1.124)
   enzyme: 2,4-dienoyl-CoA reductase, encoded by SPS19 (YNL202W); evidence: experimental, PMID 1738316, 9268358, 9427398
8. (3E)-undec-3-enoyl-CoA <=> (3E)-undec-2-enoyl-CoA (EC 5.3.3.8)
   enzyme: putative dodecenoyl-CoA isomerase, encoded by DCI1 (YOR180C)
   enzyme: Δ3-Δ2-enoyl-CoA isomerase, encoded by ECI1 (YLR284C); evidence: experimental, PMID 9837886, 9813046, 11302517, 11399063, 14741345
9. (3E)-undec-2-enoyl-CoA + H2O => (3R)-hydroxy-undecanoyl-CoA (EC 4.2.1.119)
   enzyme: trans--2-enoyl-CoA hydratase 2, encoded by FOX2 (YKR009C); evidence: experimental, PMID 1551874, 10497229, 16574148
10. (3R)-hydroxy-undecanoyl-CoA + coenzyme A + NAD+ + H2O + oxygen => (3R)-hydroxy-nonanoyl-CoA + acetyl-CoA + NADH + hydrogen peroxide + H+
   no enzyme is linked to this step in the database
11. (3R)-hydroxy-nonanoyl-CoA + coenzyme A + NAD+ + H2O + oxygen => 3-hydroxy-heptanoyl-CoA + acetyl-CoA + NADH + hydrogen peroxide + H+
   no enzyme is linked to this step in the database
12. 3-hydroxy-heptanoyl-CoA + coenzyme A + NAD+ + H2O + oxygen => 3-hydroxypentanoyl-CoA + acetyl-CoA + NADH + hydrogen peroxide + H+
   no enzyme is linked to this step in the database

Genes (6): POX1, FOX2, POT1, SPS19, DCI1, ECI1

Pathway name: 10-cis-heptadecenoyl-CoA degradation

Identifier: PWY-7337
Pathway class: Fatty Acid Degradation
Linked pathways: 3-hydroxypentanoyl-CoA -> fatty acid β-oxidation (peroxisome) -> after 1 cycle of β-oxidation; 3-hydroxy-heptanoyl-CoA -> after 1 cycle of β-oxidation; (3R)-hydroxy-nonanoyl-CoA -> after 1 cycle of β-oxidation; 6-cis-tridecenoyl-CoA -> after 2 cycles of β-oxidation
Evidence: experimental
References: PMID 12697341, 14523547, 8685242, 9634754, 10571864, 18657232, 10209132, 11566445, 11679353, 16347790, 15904873, 2189786, 11431484, 1551874, 10497229, 16574148, 9268358, 1738316, 7754706, 9402066, 7812714, 9837886, 9813046

Summary:
General background

Saccharomyces cerevisiae is able to grow on various carbon sources including fatty acids. Saturated fatty acids or fatty acids with trans-double bonds at even-numbered positions can be completely degraded in the β-oxidation cycle (fatty acid β-oxidation (peroxisome)) [PMID 12697341]. However, unsaturated fatty acids with cis- or trans-double bonds at odd-numbered positions or cis-double bonds at even-numbered positions entails the involvement of so-called auxiliary enzymes (see oleate β-oxidation (isomerase-dependent) and oleate β-oxidation (thioesterase-dependent)) [PMID 12697341, 14523547, 8685242].

The degradation of the cis-unsaturated fatty acid (10Z)-heptadec-10-enoate in Saccharomyces (this pathway) has been investigated by monitoring the formation of polyhydroxyalkanoates (see polyhydroxydecanoate biosynthesis). The commonly used method to study the degradation of unsaturated fatty acids in yeast such as observing clearing zones around colonies growing on media which provide those fatty acids as sole carbon source has its limits in detecting certain intermediates [PMID 11566445]. The formation of polymers from polyhydroxyalkanoates (PHAs) had been originally developed for commercial purposes by producing protein-based polymers and elastomers as part of the efforts to produce renewable and biodegradable raw materials [PMID 10209132, 9634754]. However, it rapidly became apparent that the polyhydroxyalkanoate (PHA) polymerization method also represented a powerful tool to follow carbon fluxes, monitor substrate specificities, detect and engineer new metabolic routes and analyze quantity and quality of unusual fatty acid degradation intermediates in a variety of organisms [PMID 9634754, 11679353, 10571864, 18657232]. 

About the pathway

By introducing a bacterial PHA synthase from Pseudomonads modified for yeast peroxisomal targeting which polymerizes the various 3-hydroxy-acyl-CoA species generated in the β-oxidation cycle (see fatty acid β-oxidation (peroxisome)) it is now possible to determine the composition and amount of the substrates and intermediates in a range from 5 to 16 carbons in length [PMID 16347790, 11679353]. The degradation of (10Z)-heptadec-10-enoate following the fatty acid activation to form the respective CoA derivative occurs in a pathway that combines auxiliary enzymes with core-enzymes of the β-oxidation cycle. Utilizing yeast mutants, i.e. Δeci1, Δsps19 and Δdci1 and evaluating the quantity and monomer composition of the synthesized PHA the participation of DCI1 in the degradation of (10Z)-heptadec-10-enoate could be excluded and the pathway sequence determined [PMID 15904873]. As mentioned above the degradation of (10Z)-heptadec-10-enoate could only be monitored via PHA polymerization to the formation of 3-hydroxypentanoyl-CoA as this is the detection limit of the method [PMID 16347790]. 

The metabolic steps as depicted in the pathway schema are catalyzed by the β-oxidation enzymes POX1 [PMID 2189786, 11431484], the multifunctional enzyme FOX2 [PMID 1551874, 10497229, 16574148] and the 3-keto-thiolase (POT1) [PMID 7754706, 9402066, 7812714]. In contrast to the isomer of (10Z)-heptadec-10-enoate, i.e. (10E)-heptadec-10-enoate which employs two pathways (see 10-trans-heptadecenoyl-CoA degradation (reductase-dependent) and 10-trans-heptadecenoyl-CoA degradation (MFE-dependent)) the breakdown of (10Z)-heptadec-10-enoate is realized in one single pathway which also requires the participation of the auxiliary enzymes 2,4-dienoyl-CoA reductase (SPS19) [PMID 9268358, 1738316] and Δ3-Δ2-enoyl-CoA isomerase (ECI1) [PMID 9837886, 9813046].
